Organism: Catharanthus roseus (Madagascar periwinkle) (Vinca rosea)

Sub-pathway: S-adenosyl-L-methionine from L-methionine
Step 1 of 1: S-adenosylmethionine synthase 1, gene SAMS1, UniProt Q96551, EC 2.5.1.6
  L-methionine + ATP + H2O = S-adenosyl-L-methionine + phosphate + diphosphate [RHEA:21080] PMID:9037140
  Cofactors: Mn(2+), Mg(2+), Co(2+), K(+), NH4(+)
  Regulation: Inhibited by products of SAMS reaction (SAM, Pi, PPi), substrate analogs (cycloleucine and ethionine), and alternative nucleotides (GTP, CTP and ADP). Strongly repressed by PPPi.
  Location: Cytoplasm
  Evidence for the pathway: experimental (PMID:9037140)
Step 1 of 1: S-adenosylmethionine synthase 2, gene SAMS2, UniProt Q96552, EC 2.5.1.6
  L-methionine + ATP + H2O = S-adenosyl-L-methionine + phosphate + diphosphate [RHEA:21080] PMID:9037140
  Cofactors: Mn(2+), Mg(2+), Co(2+), K(+), NH4(+)
  Regulation: Inhibited by products of SAMS reaction (SAM, Pi, PPi), substrate analogs (cycloleucine and ethionine), and alternative nucleotides (GTP, CTP and ADP). Strongly repressed by PPPi.
  Location: Cytoplasm
  Evidence for the pathway: experimental (PMID:9037140)
Step 1 of 1: S-adenosylmethionine synthase 3, gene SAMS3, UniProt Q96553, EC 2.5.1.6
  L-methionine + ATP + H2O = S-adenosyl-L-methionine + phosphate + diphosphate [RHEA:21080] PMID:9037140
  Cofactors: Mn(2+), Mg(2+), Co(2+), K(+), NH4(+)
  Regulation: Inhibited by products of SAMS reaction (SAM, Pi, PPi), substrate analogs (cycloleucine and ethionine), and alternative nucleotides (GTP, CTP and ADP). Strongly repressed by PPPi.
  Location: Cytoplasm
  Function: Catalyzes the formation of S-adenosylmethionine from methionine and ATP. The reaction comprises two steps that are both catalyzed by the same enzyme: formation of S-adenosylmethionine (AdoMet) and triphosphate, and subsequent hydrolysis of the triphosphate.
  Evidence for the pathway: experimental (PMID:9037140)

Pathway: S-adenosyl-L-methionine biosynthesis (amino-acid biosynthesis) in Catharanthus roseus (Madagascar periwinkle) (Vinca rosea).
